Thyroid hormone biosynthesis: steps and enzymes across species

Class: Hormone biosynthesis. Curated in 5 organisms.

Members:
- Dual oxidase 1 (EC 1.-.-.-, 1.11.1.-, 1.6.3.1), 5 proteins: NADH + O2 + H(+) = H2O2 + NAD(+); NADPH + O2 + H(+) = H2O2 + NADP(+); NAADPH + O2 + H(+) = NAADP(+) + H2O2
- Thyroid peroxidase (EC 1.11.1.8), 5 proteins: 2 iodide + H2O2 + 2 H(+) = diiodine + 2 H2O; [thyroglobulin]-L-tyrosine + iodide + H2O2 + H(+) = [thyroglobulin]-3-iodo-L-tyrosine + 2 H2O; [thyroglobulin]-3-iodo-L-tyrosine + iodide + H2O2 + H(+) = [thyroglobulin]-3,5-diiodo-L-tyrosine + 2 H2O; 2 [thyroglobulin]-3,5-diiodo-L-tyrosine + H2O2 = [thyroglobulin]-L-thyroxine + [thyroglobulin]-dehydroalanine + 2 H2O; [thyroglobulin]-3-iodo-L-tyrosine + [thyroglobulin]-3,5-diiodo-L-tyrosine + H2O2 = [thyroglobulin]-3,3',5-triiodo-L-thyronine + [thyroglobulin]-dehydroalanine + 2 H2O
- Dual oxidase 2 (EC 1.-.-.-, 1.11.1.-, 1.6.3.1), 3 proteins: NADH + O2 + H(+) = H2O2 + NAD(+); NADPH + O2 + H(+) = H2O2 + NADP(+); NAADPH + O2 + H(+) = NAADP(+) + H2O2
